Organism: Vibrio cholerae serotype O1 (strain ATCC 39315 / El Tor Inaba N16961)

Sub-pathway: lipid IV(A) from (3R)-3-hydroxytetradecanoyl-[acyl-carrier-protein] and UDP-N-acetyl-alpha-D-glucosamine
Step 1 of 6: Acyl-[acyl-carrier-protein]--UDP-N-acetylglucosamine O-acyltransferase, gene lpxA (VC_2248), UniProt Q9KPW4, EC 2.3.1.129
  a (3R)-hydroxyacyl-[ACP] + UDP-N-acetyl-alpha-D-glucosamine = a UDP-3-O-[(3R)-3-hydroxyacyl]-N-acetyl-alpha-D-glucosamine + holo-[ACP] [RHEA:67812]
  Location: Cytoplasm
  Evidence for the pathway: by sequence model
Step 2 of 6: UDP-3-O-acyl-N-acetylglucosamine deacetylase, gene lpxC (VC_2396), UniProt Q9KPH2, EC 3.5.1.108
  a UDP-3-O-[(3R)-3-hydroxyacyl]-N-acetyl-alpha-D-glucosamine + H2O = a UDP-3-O-[(3R)-3-hydroxyacyl]-alpha-D-glucosamine + acetate [RHEA:67816]
  Cofactors: Zn(2+)
  Function: Catalyzes the hydrolysis of UDP-3-O-myristoyl-N-acetylglucosamine to form UDP-3-O-myristoylglucosamine and acetate, the committed step in lipid A biosynthesis.
  Evidence for the pathway: by sequence model
Step 4 of 6: UDP-2,3-diacylglucosamine hydrolase, gene lpxH (VC_1850), UniProt Q9KQZ7, EC 3.6.1.54
  UDP-2-N,3-O-bis[(3R)-3-hydroxytetradecanoyl]-alpha-D-glucosamine + H2O = 2-N,3-O-bis[(3R)-3-hydroxytetradecanoyl]-alpha-D-glucosaminyl 1-phosphate + UMP + 2 H(+) [RHEA:25213]
  Cofactors: Mn(2+)
  Location: Cell inner membrane; Peripheral membrane protein; Cytoplasmic side
  Evidence for the pathway: by sequence model
Step 6 of 6: Tetraacyldisaccharide 4'-kinase, gene lpxK (VC_1877), UniProt Q9KQX0, EC 2.7.1.130
  a lipid A disaccharide + ATP = a lipid IVA + ADP + H(+) [RHEA:67840]
  Function: Transfers the gamma-phosphate of ATP to the 4'-position of a tetraacyldisaccharide 1-phosphate intermediate (termed DS-1-P) to form tetraacyldisaccharide 1,4'-bis-phosphate (lipid IVA).
  Evidence for the pathway: by sequence model

Pathway: lipid IV(A) biosynthesis (glycolipid biosynthesis) in Vibrio cholerae serotype O1 (strain ATCC 39315 / El Tor Inaba N16961).
